A KEGG ortholog group

## Pathways
Virion - Bacteriophages T4 and T7 (map03259)

## Functional classification
KEGG Orthology (KO) > Brite Hierarchies > Viral protein families > Viral proteins
Viral proteins > dsDNA viruses (phages) > Escherichia phage

The ortholog described above: Autographiviridae internal virion protein Gp14
KEGG ortholog K26942
Symbol: gp14

## References
Dunn JJ and Studier FW. Complete nucleotide sequence of bacteriophage T7 DNA and the locations of T7 genetic elements. J Mol Biol 166:477-535 (1983) PMID:6864790
Hu B et al. The bacteriophage t7 virion undergoes extensive structural remodeling during infection. Science 339:576-9 (2013) doi:10.1126/science.1231887
